Reaction: acetate (MNXM26) + 6-(alpha-D-glucosaminyl)-1-phosphatidyl-1D-myo-inositol (MNXM728331) = 6-(N-acetyl-alpha-D-glucosaminyl)-1-phosphatidyl-1D-myo-inositol(1-) (MNXM741481) + H2O (WATER)
Not balanced or not checked.
Compounds:
- acetate (MNXM26; chebi:30089), C2H3O2, charge -1, SMILES CC(=O)[O-]
- 6-(alpha-D-glucosaminyl)-1-phosphatidyl-1D-myo-inositol (MNXM728331; biggM:gpail_cho)
- 6-(N-acetyl-alpha-D-glucosaminyl)-1-phosphatidyl-1D-myo-inositol(1-) (MNXM741481; biggM:acgpail_cho)
- H2O (WATER; mnx:WATER), H2O, charge 0, SMILES [H]O[H]

The same reaction in each source database:
- BiGG: Acetate + 6-(alpha-D-glucosaminyl)-1-phosphatidyl-1D-myo-inositol = H2O H2O + 6-(N-acetyl-alpha-D-glucosaminyl)-1-phosphatidyl-1D-myo-inositol(1-)

Names: N-acetylglucosaminylphosphatidylinositol deacetylase
EC numbers: 3.5.1.89 (N-acetylglucosaminylphosphatidylinositol deacetylase)
Source identifiers: BiGG ACGPID_cho
MetaNetX MNXR152767
